MNXR133828: catechol 2,3-dioxygenase

Reaction: 2-Hydroxy-6,7-dioxohepta-2,4-dienoate (MNXM165933) = 2,3-dihydroxybenzaldehyde (MNXM34441) + O2 (MNXM735438)
Not balanced or not checked.
Compounds:
- 2-Hydroxy-6,7-dioxohepta-2,4-dienoate (MNXM165933; sabiorkM:23389)
- 2,3-dihydroxybenzaldehyde (MNXM34441; chebi:50197), C7H6O3, charge 0, SMILES O=CC1=C(O)C(O)=CC=C1
- O2 (MNXM735438; chebi:15379), O2, charge 0, SMILES O=O
EC numbers: 1.13.11.2 (catechol 2,3-dioxygenase)

The same reaction in each source database:
- SABIO-RK 9593: O2 + 3-Formylcatechol = 2-Hydroxy-6,7-dioxohepta-2,4-dienoate
